Transport systems of one family in the Transporter Classification Database (Transmembrane 1-electron transfer carriers).

The 3 component trans-outer membrane electron transfer Pcc complex consisting of OmaB (periplasmic c-type cytochrome of 231 aas), OmbB (putative porin of 403 aas) and OmcB (outer membrane and extracellular c-type cytochrome of 744 aas) (Liu et al. 2014; Liu et al. 2015). OmpB, OmaB and OmcB all seem to be able to facilitate extracellular Fe3+ reduction (Liu et al. 2015). OmbB is also a member of TC porin family 1.B.80.
Example: Pcc complex of Geobacter sulfurreducens OmaB, Q749K4, periplasm cytochrome OmbB, Q749K3, outer membrane porin OmcB, Q749K5, outer membrane cytochrome
Substrates: electron
Proteins: Q749K3 - Uncharacterized protein - Geobacter sulfurreducens (strain ATCC 51573 / DSM 12127 / PCA) - 1 TMS; Q749K4 - Cytochrome c - Geobacter sulfurreducens (strain ATCC 51573 / DSM 12127 / PCA) - 1 TMS; omcB (Q749K5) - C-type polyheme cytochrome OmcB - Geobacter sulfurreducens (strain ATCC 51573 / DSM 12127 / PCA) - 1 TMS - Cell outer membrane / Lipid-anchor

Probable transmembrane outer membrane porin/cytochrome c, Pcc, complex for reducing extracellular metal oxides, Gsu_2724, 2725 and 2726 of 691 aas, 157 aas and 431 aas, respectively (Liu et al. 2015).
Example: Pcc complex of Geobacter sulfurreducens Gsu_2724 (Q749L8; 691 aas) Gsu_2725 (Q749L7; 157 aas) Gsu_2726 (Q749L6; 431 aas)
Substrates: electron
Proteins: Q749L8 - Cytochrome c - Geobacter sulfurreducens (strain ATCC 51573 / DSM 12127 / PCA) - 1 TMS; Q749L7 - Lipoprotein cytochrome c - Geobacter sulfurreducens (strain ATCC 51573 / DSM 12127 / PCA) - 1 TMS; Q749L6 - Uncharacterized protein - Geobacter sulfurreducens (strain ATCC 51573 / DSM 12127 / PCA) - 1 TMS

Probable transmembrane outer membrane porin/cytochrome c, Pcc, complex for reducing extracellular metal oxides, Gsu_2642, 2643 and 2644 of 299 aas, 155 aas and 420 aas, respectively (Liu et al. 2015).
Example: Pcc complex of Geobacter sulfurreducens
Substrates: electron
Proteins: Q749V0 - Lipoprotein cytochrome c - Geobacter sulfurreducens (strain ATCC 51573 / DSM 12127 / PCA) - 1 TMS; Q749U9 - Lipoprotein cytochrome c - Geobacter sulfurreducens (strain ATCC 51573 / DSM 12127 / PCA) - 1 TMS; Q749U8 - Uncharacterized protein - Geobacter sulfurreducens (strain ATCC 51573 / DSM 12127 / PCA)

This is The Trans-Outer Membrane Electron Transfer Porin/Cytochrome Complex (ET-PCC) Family (TC 5.B.8).